Causal activity model. Organism: Saccharomyces cerevisiae S288C.

1. N6-methyladenosine-containing RNA reader activity, enabled by PHO92 [direct assay: PMID 24269006]
   happens during: meiotic cell cycle [PMID 24269006]
Other statements:
- N6-methyladenosine-containing RNA reader activity
- PHO92
- meiotic cell cycle

Gene products: PHO92

Model: Pho92p is an N6-Methyladenosine (m6A) reader